MED25: pathway-derived functional interactions
Reactome functional interaction network. Organism: Homo sapiens.

- MED25 acts on and is inhibited (-) by [activation, inhibition] TGFB1, TNF, WNT1, WNT10B.
- MED25 inhibits (-) and is acted on by [activation, inhibition, same reaction] CEBPA.
- MED25 is acted on by [expression control] YY1.
- MED25 is functionally linked, without direction, to [same complex, same reaction, shared input] CREBBP, HELZ2, MED1, NCOA1, NCOA2, RXRA.
- MED25 is functionally linked, without direction, to [same complex, shared input] CCNC, CDK8, EP300, FAM120B, MED10, MED12, MED13, MED14, MED15, MED16, MED17, MED23, MED24, MED26, MED4, MED6, MED7, MED8, NCOA3, PPARG, PPARGC1A, THRAP3.
- MED25 is functionally linked, without direction, to [same complex] CDK19, MED11, MED13L, MED18, MED19, MED20, MED21, MED22, MED27, MED28, MED29, MED30, MED31, MED9.
- MED25 is functionally linked, without direction, to [same reaction] CARM1, CCND3, CDK4, CEBPB, CHD9, EBF1, NCOA6, PPARA, SMARCD3, TBL1X, TBL1XR1, TGS1.
- MED25 is functionally linked, without direction, to [shared input] FABP4, HDAC3, NCOR1, NCOR2.